Automatic matches of the figure's words to Homo sapiens gene names (unchecked): MTOR, STIM1, ORAI1, EIF4E, TF

Caption: Schematic of proposed pathway. Binding of PDGF to its receptor (PDGFR) activates Akt/mTOR signaling, leading to increased expression of STIM1/Orai1, increased SOCE, and increased cell proliferation. SOC, store-operated Ca2+ channels; PIP2, phosphatidylinositol 4,5-bisphosphate; PIP3, phosphatidylinositol (,,)-trisphosphate; TF, transcription factor.
Paper: PDGF enhances store-operated Ca2+ entry by upregulating STIM1/Orai1 via activation of Akt/mTOR in human pulmonary arterial smooth muscle cells. Aiko Ogawa, et al. Am J Physiol Cell Physiol. 2012 Jan 15;302(2):C405-C411. PMC3328839, F6
Pathway figure: Proposed pathway
